Possible Homo sapiens genes, matched automatically to the figure's text: NOTCH2, NOTCH4, NOTCH1, NOTCH3, MAML1, RBPJ

Caption: Notch signaling pathway. Schematic representation of the Notch signaling pathway. Notch signaling is activated by Delta-like ligand or Jagged ligand expression on a neighboring cell which binds to the Notch receptor. γ-secretase cleaves off the intracellular domain of the Notch receptor (NICD), which then translocates to the nucleus to form a transcriptional activation complex. NICD and co-activator Mastermind (MAML-1) binds to the DNA binding protein Centromere Binding Factor1 (CBF-1) to initiate Notch target gene expression. (Left side nucleus) After Notch signaling has occurred, the NICD and MAML-1 detaches from CBF-1, to which NICD is recycled into the cytosol. The Notch receptor is replenished by fusion of the newly formed extracellular Notch receptor domain and the NICD on the cell membrane for ligand binding.
Paper: Cell Signaling Pathway Reporters in Adult Hematopoietic Stem Cells. Jolanda. J.D. de Roo, et al. Cells. 2020 Oct;9(10):2264. PMC7599984, F2
Pathway figure: Notch signaling pathway
